Left side:
- 4-nitrobenzoate: CHEBI:142863; formula C7H4NO4, charge -1; SMILES O=C([O-])c1ccc([N+](=O)[O-])cc1
- 2 x NADH [NADH(2−)]: CHEBI:57945; formula C21H27N7O14P2, charge -2; SMILES NC(=O)C1=CN([C@@H]2O[C@H](COP(=O)([O-])OP(=O)([O-])OC[C@H]3O[C@@H](n4cnc5c(N)ncnc54)[C@H](O)[C@@H]3O)[C@@H](O)[C@H]2O)C=CC1
- 2 x H(+) [hydron]: CHEBI:15378; formula H, charge 1; SMILES [H+]
Right side:
- 4-hydroxylaminobenzoate [4-(hydroxyamino)benzoate]: CHEBI:231457; formula C7H6NO3, charge -1; SMILES O=C([O-])c1ccc(NO)cc1
- H2O [water]: CHEBI:15377; formula H2O, charge 0; SMILES O
- 2 x NAD(+) [NAD(1−)]: CHEBI:57540; formula C21H26N7O14P2, charge -1; SMILES NC(=O)c1ccc[n+]([C@@H]2O[C@H](COP(=O)([O-])OP(=O)([O-])OC[C@H]3O[C@@H](n4cnc5c(N)ncnc54)[C@H](O)[C@@H]3O)[C@@H](O)[C@H]2O)c1
Reaction SMILES (left to right): O=C([O-])C1=CC=C([N+](=O)[O-])C=C1.NC(=O)C1=CN([C@@H]2O[C@H](COP(=O)([O-])OP(=O)([O-])OC[C@H]3O[C@@H](N4C=NC5=C4N=CN=C5N)[C@H](O)[C@@H]3O)[C@@H](O)[C@H]2O)C=CC1.NC(=O)C1=CN([C@@H]2O[C@H](COP(=O)([O-])OP(=O)([O-])OC[C@H]3O[C@@H](N4C=NC5=C4N=CN=C5N)[C@H](O)[C@@H]3O)[C@@H](O)[C@H]2O)C=CC1.[H+].[H+]>>O=C([O-])C1=CC=C(NO)C=C1.NC(=O)C1=CC=C[N+]([C@@H]2O[C@H](COP(=O)([O-])OP(=O)([O-])OC[C@H]3O[C@@H](N4C=NC5=C4N=CN=C5N)[C@H](O)[C@@H]3O)[C@@H](O)[C@H]2O)=C1.NC(=O)C1=CC=C[N+]([C@@H]2O[C@H](COP(=O)([O-])OP(=O)([O-])OC[C@H]3O[C@@H](N4C=NC5=C4N=CN=C5N)[C@H](O)[C@@H]3O)[C@@H](O)[C@H]2O)=C1.[H]O[H]
Status: approved, chemically balanced.

Enzymes curated in Swiss-Prot (1 proteins, 1 organisms):
- Pseudomonas putida (Arthrobacter siderocapsulatus): pnbA, 4-nitrobenzoate reductase (Q9FD36; physiological direction left-to-right; experimental; PMID:11157934)

Literature: PMID:11157934

These participants make up RHEA:80199: 4-nitrobenzoate + 2 NADH + 2 H(+) = 4-hydroxylaminobenzoate + 2 NAD(+) + H2O
Cross-references: MetaCyc R364-RXN
